Curated chemical-gene interactions, Comparative Toxicogenomics Database
Organism: Pusa sibirica

The compound results in increased activity of protein:
- NR1I3 (PMID 19746742)

The compound results in increased expression of mRNA:
- NR1I3 (PMID 16929008)

Compound: 2,4,5,2',4',5'-hexachlorobiphenyl (MeSH C014024)
